MNXR133170: 4-aminobutyrate--2-oxoglutarate transaminase

Reaction: 2-oxoglutarate (MNXM1368744) + 2-Methylglutamate (MNXM165976) = CO2 (MNXM13) + 4-oxopentanoate (MNXM37702) + L-glutamate (MNXM741173)
Not balanced or not checked.
EC numbers: 2.6.1.19 (4-aminobutyrate--2-oxoglutarate transaminase)

The same reaction in each source database:
- SABIO-RK 7077: 2-Oxoglutarate + 2-Methylglutamate = L-Glutamate + CO2 + Levulinic acid
